BPDE-II
Homo sapiens, Comparative Toxicogenomics Database, MeSH C072116

BPDE-II results in increased cleavage of protein:
- PARP1 (PMID 15572374)

Interactions in context:
- 2-(2-amino-3-methoxyphenyl)-4H-1-benzopyran-4-one inhibits the reaction [BPDE-II results in increased cleavage of PARP1 protein] (PMID 15572374)
- U 0126 inhibits the reaction [BPDE-II results in increased cleavage of PARP1 protein] (PMID 15572374)
